Organism: Pseudomonas aeruginosa PAO1
Location: Cytoplasmic

Protein: conserved hypothetical protein (PA2156); also called ybhP